Curated chemical-gene interactions, Comparative Toxicogenomics Database
Organism: Sus scrofa

The compound results in decreased expression of mRNA:
- NOS3 (PMID 11382920)

Compound: Nicotinic Acids (MeSH D009539)
